Organism: Saccharomyces cerevisiae S288C
Source: YeastCyc 27.5

Reactions in order:
1. glutathione + H2O => L-cysteinylglycine + L-glutamate (EC 3.4.19.13)
   enzyme: glutathione γ-glutamate hydrolase, encoded by ECM38 (YLR299W); evidence: experimental, PMID 6102906, 6143552
   enzyme: glutathione hydrolase, gene not recorded (protein CPX-325); Km glutathione 1200 µM; evidence: experimental, PMID 17179087, 22277648
2. L-cysteinylglycine + H2O => L-cysteine + glycine (EC 3.4.13.18)
   enzyme: Cys-Gly metallodipeptidase, encoded by DUG1 (YFR044C); cofactors: Zn2+, Mn2+; Km L-cysteinylglycine 400 µM; evidence: experimental, PMID 19346245, 17179087, 22277648. Note: Dug1p is a member of the metallopeptidase M20A family  Catalytic parameter in the presence of Zn2+ [PMID 19346245]  Km = 0.8 mM Kcat = 76.9 s^-1

Genes (4): ECM38, DUG1, DUG3, DUG2

The pathway described above is: glutathione degradation (DUG pathway)

Identifier: PWY-7559
Pathway class: Reductant Degradation
Linked pathways: L-cysteine -> glutathione biosynthesis; glutathione -> glutathione biosynthesis
Evidence: experimental
References: PMID 3657565, 12702279, 12809732, 6137189, 24396728, 22170048, 6102906, 6143574, 11672438, 21994941, 19346245, 17179087, 12620619, 22277648

Summary:
Glutathione represents an ubiquitous thiol-containing tripeptide which occurs in almost all eukaryotes [PMID 3657565]. It is regarded as an important cell redox buffer, has been shown to play pivotal roles in iron metabolism, is involved in detoxification processes of endogenous toxins and xenobiotics, and provides resistance against heavy metals and oxidative stress (summarized in [PMID 12702279, 12809732]. In addition, glutathione is a valuable cell resource for sulfur and nitrogen [PMID 6137189] and integrated in the complex network of protein regulation via S-glutathionylation [PMID 24396728].

The maintenance of glutathione homeostasis in the cell is critical in terms of protection against a wide range of stress factors and the normal function of numerous cell processes. Consequently, biosynthesis and degradation of glutathione which is summarized in the γ-glutamyl cycle is tightly regulated [PMID 22170048]. However, it appears that in Saccharomyces cerevisiae this cycle is truncated and several enzymes of the γ-glutamyl cycle do not operate in Saccharomyces. Only the vacuolar γ-glutamyl transpeptidase encoded by ECM38 had been characterized and found to be able to degrade glutathione (see glutathione degradation), and had been consequently considered to be the main player in the catabolic part of glutathione metabolism [PMID 6102906, 6143574, 11672438]. 

However, a new pathway operating in the cytosol and coined DUG (Defective in Utilization of Glutathione) (this pathway) was identified [PMID 17179087, 12620619] and appears to be the only pathway involved in glutathione homeostasis by degrading glutathione in Saccharomyces [PMID 22170048] but also in Candida [PMID 21994941]. Three genes, i.e. DUG1, DUG2 and DUG3 encode for the set of reactions which convert glutathione into L-cysteine progressively releasing L-glutamate and glycine. The first enzyme, i.e. glutathione hydrolase is interesting with regard to the interactions taking place between the two involved enzymes - DUG2p and DUG3p. DUG2p belongs to the M20A family of metallopeptidases and does not exhibit any catalytic activity. However, it serves as an scaffolding enzyme binding DUG3p, an enzyme with an functional glutamine amidotransferase II domain (N-terminal hydrolase enzyme family) and building an degradosomal complex (DUG2p-DUG3p)2 which only in this form is able to degrade glutathione yielding L-cysteinylglycine under release of L-glutamate [PMID 17179087, 22277648]. The subsequent reaction, the cleavage of L-cysteinylglycine forming L-cysteine and glycine is catalyzed by the CYS-GLY metallopeptidase encoded by DUG1 [PMID 17179087, 19346245]. Whereas the DUG2-DUG3 genes are transcriptional regulated and dependent on the availability of sulfur, DUG1 is constitutively expressed and independent of sulfur supply. Overall, biochemical and genetic evidence confirms the involvement of the DUG pathway in the cellular homeostasis of glutathione and sulfur [PMID 22277648].
